Possible Homo sapiens genes, matched automatically to the figure's text: SMAD2, COL3A1, MMP2, SMAD3, GFRAL, TNF, STAT3, EBP, PRDM16, UCP1, PDK4

Caption: Examples of converging molecular pathways through which tumors and cancer therapies drive cachexia-associated changes in five major organ systems: muscle, liver, fat, brain, and heart. Arrows indicate the connected mechanistic pathway resulting in physiological dysfunction in each organ, ultimately leading to a convergent effect. For example, in the brain, elevated GDF-15 or IL-6 levels, resulting from tumor progression or chemotherapy, are detected by neurons in the area postrema, resulting in the activation of circuitry that leads to food avoidance and behavior changes driven by hormone signaling (42, 43, 94, 96). In the heart, tumor- and therapy-driven activation of TGF-β signaling promotes cardiac fibrosis and heart failure (181–184). In the liver, tumor- and therapy-induced ROS accelerate fibrosis and impair liver function (47, 109, 139, 185, 186). In muscle, tumors and chemotherapy agents (e.g., doxorubicin, cisplatin) activate the NF-κB axis (inflammatory pathways), leading to atrophy via upregulation of MuRF1 and atrogin-1 (187–192). In adipose tissue, lipolytic enzymes (HSL, ATGL) and β3-adrenergic/PKA/CREB signaling promote lipid mobilization and thermogenesis, leading to energy wasting and fat loss (31–37, 39, 40). These molecular pathways collectively unmask or exacerbate cachexia and contribute to multi-organ dysfunction and failure during cancer progression and therapy. The figure illustrates only selected examples and does not represent a comprehensive set of molecular pathways or causalities. ANP, atrial natriuretic peptide; BNP, brain natriuretic peptide; MMP2, matrix metallopeptidase 2; COL1A1, collagen type I alpha 1; COL3A1, collagen type III alpha 1; CGI-58, comparative gene identification-58; FFA, free fatty acid; PKA, protein kinase A; CREB, cAMP response element-binding protein; C/EBPβ, CCAAT/enhancer binding protein beta; UCP1, uncoupling protein 1; PGC-1α, peroxisome proliferator-activated receptor gamma coactivator 1-alpha; PRDM16, PR domain containing 16; CPT1, carnitine palmitoyltransferase I; PDK4, pyruvate dehydrogenase kinase 4
Paper: Cancer therapy and cachexia. Tuba Mansoor Thakir, et al. J Clin Invest. 2025 Aug 1;135(15). PMC12321403, F3
Pathway figure: Mechanistic pathways underlying tumor- and therapy-induced cachexia across key organs
